CLTC
Organism: Homo sapiens
Identifier: Q00610
Protein name: Clathrin heavy chain 1

Regulation collected from pathway and interaction resources:
1. TNK2 (Activated CDC42 kinase 1) acts on CLTC [BioGRID, HINT, HPRD, IntAct, PhosphoPoint, SPIKE; PMID 11278436, 16137687, 19798056, 26496610, 11799118]
2. IKBKB (Inhibitor of nuclear factor kappa-B kinase subunit beta) acts on CLTC [Lit-BM-17, PhosphoPoint, SPIKE; PMID 14743216, 25241761, 17145710]
3. IKBKE (Inhibitor of nuclear factor kappa-B kinase subunit epsilon) acts on CLTC [HINT, PhosphoPoint, SPIKE; PMID 14743216, 17353931, 17145710]
4. MAP3K7 (Mitogen-activated protein kinase kinase kinase 7) acts on CLTC [Lit-BM-17, PhosphoPoint, SPIKE; PMID 14743216, 25241761, 17145710]
5. PICALM (Phosphatidylinositol-binding clathrin assembly protein) activates CLTC [HINT, HPRD, MPPI, SIGNOR; PMID 10436022, 26496610, 16491119]
6. SRC (Proto-oncogene tyrosine-protein kinase Src) activates CLTC [HPRD, PhosphoSite, SIGNOR, iPTMnet, phosphoELM; PMID 12237126, 10089883, 19289168]
7. CHUK (Inhibitor of nuclear factor kappa-B kinase subunit alpha) acts on CLTC [PhosphoPoint, SPIKE; PMID 14743216, 17145710]
8. GAK (Cyclin-G-associated kinase) activates CLTC [HPRD, PhosphoPoint, SIGNOR; PMID 12732633, 31272276]
9. KIT (Mast/stem cell growth factor receptor Kit) acts on CLTC [Cui2007, HPRD, NetPath, PhosphoPoint, SPIKE, Wang; PMID 10477727, 9374546]
10. MAP3K3 (Mitogen-activated protein kinase kinase kinase 3) acts on CLTC [PhosphoPoint, SPIKE; PMID 14743216, 17145710]
11. RIPK3 (Receptor-interacting serine/threonine-protein kinase 3) acts on CLTC [PhosphoPoint, SPIKE; PMID 14743216, 17145710]
12. ATG16L1 (Autophagy-related protein 16-1) activates CLTC [InnateDB, SIGNOR, SPIKE; PMID 20639872]
13. BCR (Breakpoint cluster region protein) acts on CLTC [PhosphoPoint, SPIKE; PMID 15494376]
14. MAP3K10 (Mitogen-activated protein kinase kinase kinase 10) acts on CLTC [HPRD, PhosphoPoint; PMID 12105200]
15. MAP3K8 (Mitogen-activated protein kinase kinase kinase 8) acts on CLTC [PhosphoPoint, SPIKE; PMID 17145710]
16. Signalling regulators without a cited paper, each activates CLTC: ARF6 [Wang]
17. Signalling regulators without a cited paper, each acts on CLTC: ATM [SPIKE]
18. AR (Androgen receptor) regulates transcription of CLTC [HTRIdb; PMID 20610535]
19. FOXP3 (Forkhead box protein P3) regulates transcription of CLTC [HTRIdb; PMID 20554955]
20. Small molecules without a cited paper, each acts on CLTC: 126941 [CancerDrugsDB]
21. Phosphorylation at Thr606 by GAK [PhosphoSite, SIGNOR; PMID 31272276]
22. Phosphorylation at Tyr1477 by SRC [HPRD, KEA, PhosphoSite, SIGNOR, phosphoELM; PMID 12237126, 10089883]
23. Binding partners, no direction known: ACAP1 [InnateDB, Wang; PMID 17664335]; AMPH [BioGRID, HPRD, LMPID; PMID 9603201, 9195986, 9280305, 10748223, 11382783, 14981508]; AP1G1 [HPRD, Lit-BM-17; PMID 11451993, 11387476, 17052248, 21411634]; AP2A2 [HINT, Lit-BM-17; PMID 17052248, 9280305, 26496610]; AP2B1 [HINT, Lit-BM-17; PMID 17052248, 26496610, 10748223]; AP3B2 [HPRD, LMPID; PMID 9545220]; AR [Cui2007, Wang]; ARMCX3 [HPRD, SPIKE; PMID 16169070]; ARRB1 [HINT, HPRD, InnateDB, Lit-BM-17; PMID 16709866, 17620599, 9169477]; ARRB2 [HINT, HPRD, IntAct; PMID 35044719, 9169477, 10097102, 17666399, 37100772]; CLINT1 [HINT, HPRD; PMID 12429846, 12538641, 26496610]; CLTA [HINT, HPRD, IntAct; PMID 21297582, 35271311, 12426379, 2406259, 30021884]; CLTC [HINT, HPRD, NetPath; PMID 11532990, 12426379, 12952949, 31932847, 37219487, 9374546]; DLGAP5 [HINT, IntAct; PMID 37219487]; DNAJC6 [BioGRID, HPRD; PMID 12732633, 11470803]; EPN1 [BioGRID, HPRD; PMID 10692452]; GABARAP [ELM, SPIKE; PMID 18027972, 20562859]; GABARAPL1 [SPIKE; PMID 20562859]; GABARAPL2 [SPIKE; PMID 20562859]; GGA1 [HINT, HPRD, Lit-BM-17, SPIKE; PMID 11301005, 17052248, 17344219, 17506864]; GGA2 [HINT, HPRD, LMPID, SPIKE; PMID 11301005, 17344219, 11387476]; GGA3 [HPRD, SPIKE; PMID 11301005]; HGS [HINT, HPRD, Lit-BM-17, SPIKE; PMID 11532964, 28581508, 16716190, 21411634, 16713569]; HIP1 [BioGRID, HINT, HPRD, LMPID, Lit-BM-17, SPIKE; PMID 11517213, 11532990, 11604514, 22820750, 11889126, 26496610, 15383276, 11577110, 25241761]; HIP1R [HINT, HPRD; PMID 11889126, 26496610]; MAP1LC3A [SPIKE; PMID 20562859]; MAP1LC3B [SPIKE; PMID 20562859]; MAP1LC3C [SPIKE; PMID 20562859]; NDRG1 [HPRD, SPIKE; PMID 17220478, 17145710]; OCRL [BioGRID, HINT, HPRD, IntAct, Lit-BM-17, SPIKE; PMID 15353600, 16902405, 19536138, 25107275, 26496610, 15917292]
24. Binding partners, no direction known: PAAT [HINT, HPRD, IntAct, Lit-BM-17; PMID 26496610, 33961781, 16169070]; PRKACA [SPIKE; PMID 20936779]; PTAFR [BioGRID, InnateDB; PMID 22707565, 16709866]; SLC2A4 [InnateDB, Wang; PMID 17664335]; STAMBPL1 [Cui2007, HINT, Wang; PMID 26496610, 33961781]; TOM1 [BioGRID, HPRD; PMID 15657082, 14563850]; WNK1 [HINT, SPIKE; PMID 26496610, 20936779]; XRCC6 [HPRD, SPIKE; PMID 15383276, 16713569]

Intercellular roles and location: ecm, intracellular, intracellular intercellular related
NetPath pathways: Corticotropin-releasing hormone (CRH); Epidermal growth factor receptor (EGFR); Interleukin-7 (IL-7); Kit Receptor; T Cell Receptor (TCR)